# Enolase (gene ENO, UniProt Q2GK24, HMDBP13192); also called 2-phospho-D-glycerate hydro-lyase, 2-phosphoglycerate dehydratase

Organism: Anaplasma phagocytophilum str. HZ
EC: 4.2.1.11
Specific function: Catalyzes the reversible conversion of 2-phosphoglycerate into phosphoenolpyruvate. It is essential for the degradation of carbohydrates via glycolysis.
Domains: Enolase_C (PF00113), Enolase_N (PF03952)

## Pathways
Biosynthesis of amino acids (map01230); Biosynthesis of secondary metabolites (map01110); Carbon metabolism (map01200); glycolysis; Glycolysis / Gluconeogenesis (map00010); Methane metabolism (map00680); Microbial metabolism in diverse environments (map01120); RNA degradation (map03018)

## Gene Ontology
Biological process: glycolysis
Cellular component: cell surface; extracellular region; phosphopyruvate hydratase complex
Molecular function: magnesium ion binding; phosphopyruvate hydratase activity

## References
PMID 16482227